Curated chemical-gene interactions, Comparative Toxicogenomics Database
Organism: Oryctolagus cuniculus

The compound results in decreased expression of mRNA:
- COL3A1, MMP13 (PMID 16023836)

The compound results in increased expression of mRNA:
- NR3C1 (PMID 16023836)

Compound: Glucocorticoids (MeSH D005938)
